Pathway figure: Neuronal GABA signalling and metabolic dysregulation in SM CRTX of SMA mice
Paper: Changes in the cortical GABAergic inhibitory system in a Spinal Muscular Atrophy mouse model. Giovanna Menduti, et al. Cell Death Dis. 2026 Dec;17(1). PMC13031913, F8
Automatic matches of the figure's words to Homo sapiens gene names (unchecked): SMN1, GAD1, GAD2, SLC32A1, SLC6A11, SLC6A13, SLC6A1, CSN1S1

Caption: Schematic cartoon representing dysregulation of GABA signalling and of metabolic pathway components at the neuronal level in the SM cortex of SMA mice (right) compared to WT controls (left). In brief, from top: In SMA, GABA precursor levels (GLN) are not supplied from astrocytes to SMA cortical neurons due to a significant decrease in SNAT5 transport, whose expression is proportionally correlated to the SMN deficiency. Moreover, GAD synthetic enzyme levels are significantly reduced, and the following lower GABA synthesis leads to dysregulation in GABA vesicular packaging and release (mediated by VGAT) and astrocytic GABA transport (mediated by GAT3, leading to astrocytic GABA accumulation). Downstream, SMA neurons show a lower number of GABAergic inhibitory synapses and a lower IPSC frequency, together with a reduction and morphological alteration of PV+ INs (Image created with BioRender.com)
